NLRP3 Inflammasome: Checkpoint Connecting Innate and Adaptive Immunity in Autoimmune Diseases
NLRP3 Inflammasome: Checkpoint Connecting Innate and Adaptive Immunity in Autoimmune Diseases. Yiwen Zhang, et al. Front Immunol. 2021;12:732933. PMC8542789, F2

Signaling pathway of NLRP3 inflammasome and the role of NLRP3 inflammasome in autoimmune diseases. The priming stage: the binding of cytokines or PAMPs to its receptors can activate NF-κB signaling pathway, which upregulates transcription of NLRP3, pro-IL-1β, and pro-IL-18. The activation stage: this stage is stimulated by PAMPs and DAMPs. The activating signals, including K+ efflux, Ca2+flux, Cl− efflux, mitochondrial dysfunction, ROS production, lysosomal disruption, and NEK7 promote oligomerization of NLRP3, ASC, and pro-caspase-1 to format NLRP3 inflammasome complex. The active caspase-1 can cleave proinflammatory cytokines IL-1β and IL-18, and promote pyroptosis mediated by Gasdermin D. The role of NLRP3 inflammasome in autoimmune diseases: inflammation promoted by cytokines IL-1β and IL-18; adaptive immune dysfunction caused by cytokines, such as proliferation and differentiation of T cells; pyroptosis, which can cause histiocytic death such as insulin β-cells.
